Pathway figure: Mechanism of TFSC in the intervention of VaD
Paper: Total Flavonoids from Snow Chrysanthemum Exert Synergistic Vascular and Neuroprotective Effects in Hypertensive Vascular Dementia Rats. Xinyan Wu, et al. Pharmaceuticals (Basel). 2026 May;19(5). PMC13210286, F5
Text mining of the figure suggests these Homo sapiens genes: CAT, CRYGD, SOX15, CD180, TCF19, P2RY2, HSPB1, TNF

Caption: Schematic diagram of the mechanism of TFSC in the intervention of VaD. TFSC exerts dual vascular and neuroprotective effects and reduces pathological injury in VaD by regulating and interacting with anti-inflammatory and antioxidant pathways. Red arrows indicate upregulation, and blue arrows indicate downregulation; solid arrows indicate verified relationships, while dashed arrows denote hypothesized/unverified ones. * p < 0.05, *** p < 0.001. Part of this figure was generated using Biovisart (https://biovisart.com.cn, accessed on 1 November 2025)
